Target family: Inositol monophosphatase
Class: enzyme

Members:
IMPase 1: IMPA1 (inositol monophosphatase 1)
IMPase 2: IMPA2 (inositol monophosphatase 2)